Heterotrimeric GTP-binding protein coupled receptor signaling pathway (through_G_alpha_s,_cholera_toxin,_adenylate_cyclase_and_cAMP) ( GPCR signaling (cholera toxin) ) (part 4 of 13)
Source: INOH, through Pathway Commons. Organism: Homo sapiens.
Pathway Commons derived these pairs by rule from the database's reactions. Any PMIDs belong to those reactions, and may not test the pair. Where INOH names a whole class, such as kinases, every member is listed, tested or not.

Binary relations derived from the pathway's reactions:
- Found in complexes with one another: CXCR2, WNT7A [PMID 14734786].
- Found in complexes with one another: CXCR2, WNT7B [PMID 14734786].
- Found in complexes with one another: CXCR2, WNT8A [PMID 14734786].
- Found in complexes with one another: CXCR2, WNT8B [PMID 14734786].
- Found in complexes with one another: CXCR2, WNT9A [PMID 14734786].
- Found in complexes with one another: CXCR2, WNT9B [PMID 14734786].
- Found in complexes with one another: DRD1, GNAS, GNB3, GNGT2 [PMID 14734786].
- Found in complexes with one another: DRD1, GNB5 [PMID 14734786].
- Found in complexes with one another: AGT, DRD1 [PMID 14734786].
- Found in complexes with one another: AREG, DRD1 [PMID 14734786].
- Found in complexes with one another: AVP, DRD1 [PMID 14734786].
- Found in complexes with one another: BDNF, DRD1 [PMID 14734786].
- Found in complexes with one another: BMP10, DRD1 [PMID 14734786].
- Found in complexes with one another: BMP15, DRD1 [PMID 14734786].
- Found in complexes with one another: BMP2, DRD1 [PMID 14734786].
- Found in complexes with one another: BMP3, DRD1 [PMID 14734786].
- Found in complexes with one another: BMP4, DRD1 [PMID 14734786].
- Found in complexes with one another: BMP5, DRD1 [PMID 14734786].
- Found in complexes with one another: BMP6, DRD1 [PMID 14734786].
- Found in complexes with one another: BMP7, DRD1 [PMID 14734786].
- Found in complexes with one another: BMP8B, DRD1 [PMID 14734786].
- Found in complexes with one another: BTC, DRD1 [PMID 14734786].
- Found in complexes with one another: CALCA, DRD1 [PMID 14734786].
- Found in complexes with one another: CALCB, DRD1 [PMID 14734786].
- Found in complexes with one another: CCK, DRD1 [PMID 14734786].
- Found in complexes with one another: CD40LG, DRD1 [PMID 14734786].
- Found in complexes with one another: CD80, DRD1 [PMID 14734786].
- Found in complexes with one another: CD86, DRD1 [PMID 14734786].
- Found in complexes with one another: CGA, DRD1 [PMID 14734786].
- Found in complexes with one another: CRH, DRD1 [PMID 14734786].
- Found in complexes with one another: CSF2, DRD1 [PMID 14734786].
- Found in complexes with one another: CSF3, DRD1 [PMID 14734786].
- Found in complexes with one another: CXCL8, DRD1 [PMID 14734786].
- Found in complexes with one another: DBI, DRD1 [PMID 14734786].
- Found in complexes with one another: DHH, DRD1 [PMID 14734786].
- Found in complexes with one another: DLL1, DRD1 [PMID 14734786].
- Found in complexes with one another: DLL3, DRD1 [PMID 14734786].
- Found in complexes with one another: DLL4, DRD1 [PMID 14734786].
- Found in complexes with one another: DRD1, EDN1 [PMID 14734786].
- Found in complexes with one another: DRD1, EDN2 [PMID 14734786].
- Found in complexes with one another: DRD1, EDN3 [PMID 14734786].
- Found in complexes with one another: DRD1, EGF [PMID 14734786].
- Found in complexes with one another: DRD1, EPO [PMID 14734786].
- Found in complexes with one another: DRD1, EREG [PMID 14734786].
- Found in complexes with one another: DRD1, FASLG [PMID 14734786].
- Found in complexes with one another: DRD1, FGF1 [PMID 14734786].
- Found in complexes with one another: DRD1, FGF10 [PMID 14734786].
- Found in complexes with one another: DRD1, FGF11 [PMID 14734786].
- Found in complexes with one another: DRD1, FGF13 [PMID 14734786].
- Found in complexes with one another: DRD1, FGF14 [PMID 14734786].
- Found in complexes with one another: DRD1, FGF16 [PMID 14734786].
- Found in complexes with one another: DRD1, FGF17 [PMID 14734786].
- Found in complexes with one another: DRD1, FGF18 [PMID 14734786].
- Found in complexes with one another: DRD1, FGF19 [PMID 14734786].
- Found in complexes with one another: DRD1, FGF2 [PMID 14734786].
- Found in complexes with one another: DRD1, FGF20 [PMID 14734786].
- Found in complexes with one another: DRD1, FGF21 [PMID 14734786].
- Found in complexes with one another: DRD1, FGF22 [PMID 14734786].
- Found in complexes with one another: DRD1, FGF23 [PMID 14734786].
- Found in complexes with one another: DRD1, FGF3 [PMID 14734786].
- Found in complexes with one another: DRD1, FGF4 [PMID 14734786].
- Found in complexes with one another: DRD1, FGF5 [PMID 14734786].
- Found in complexes with one another: DRD1, FGF6 [PMID 14734786].
- Found in complexes with one another: DRD1, FGF7 [PMID 14734786].
- Found in complexes with one another: DRD1, FGF8 [PMID 14734786].
- Found in complexes with one another: DRD1, FGF9 [PMID 14734786].
- Found in complexes with one another: DRD1, FSHB [PMID 14734786].
- Found in complexes with one another: DRD1, GAL [PMID 14734786].
- Found in complexes with one another: DRD1, GAST [PMID 14734786].
- Found in complexes with one another: DRD1, GCG [PMID 14734786].
- Found in complexes with one another: DRD1, GDF10 [PMID 14734786].
- Found in complexes with one another: DRD1, GDF11 [PMID 14734786].
- Found in complexes with one another: DRD1, GDF2 [PMID 14734786].
- Found in complexes with one another: DRD1, GDF3 [PMID 14734786].
- Found in complexes with one another: DRD1, GDF5 [PMID 14734786].
- Found in complexes with one another: DRD1, GDF6 [PMID 14734786].
- Found in complexes with one another: DRD1, GDF7 [PMID 14734786].
- Found in complexes with one another: DRD1, GDF9 [PMID 14734786].
- Found in complexes with one another: DRD1, GDNF [PMID 14734786].
- Found in complexes with one another: DRD1, GH1 [PMID 14734786].
- Found in complexes with one another: DRD1, GHRH [PMID 14734786].
- Found in complexes with one another: DRD1, GIP [PMID 14734786].
- Found in complexes with one another: DRD1, GNRH1 [PMID 14734786].
- Found in complexes with one another: DRD1, GRP [PMID 14734786].
- Found in complexes with one another: DRD1, HBEGF [PMID 14734786].
- Found in complexes with one another: DRD1, HGF [PMID 14734786].
- Found in complexes with one another: DRD1, IFNA1 [PMID 14734786].
- Found in complexes with one another: DRD1, IFNA10 [PMID 14734786].
- Found in complexes with one another: DRD1, IFNA13 [PMID 14734786].
- Found in complexes with one another: DRD1, IFNA14 [PMID 14734786].
- Found in complexes with one another: DRD1, IFNA16 [PMID 14734786].
- Found in complexes with one another: DRD1, IFNA17 [PMID 14734786].
- Found in complexes with one another: DRD1, IFNA2 [PMID 14734786].
- Found in complexes with one another: DRD1, IFNA21 [PMID 14734786].
- Found in complexes with one another: DRD1, IFNA4 [PMID 14734786].
- Found in complexes with one another: DRD1, IFNA5 [PMID 14734786].
- Found in complexes with one another: DRD1, IFNA6 [PMID 14734786].
- Found in complexes with one another: DRD1, IFNA7 [PMID 14734786].
- Found in complexes with one another: DRD1, IFNA8 [PMID 14734786].
- Found in complexes with one another: DRD1, IFNB1 [PMID 14734786].
- Found in complexes with one another: DRD1, IFNG [PMID 14734786].
- Found in complexes with one another: DRD1, IFNW1 [PMID 14734786].
- Found in complexes with one another: DRD1, IGF1 [PMID 14734786].
- Found in complexes with one another: DRD1, IGF2 [PMID 14734786].
- Found in complexes with one another: DRD1, IHH [PMID 14734786].
- Found in complexes with one another: DRD1, IL10 [PMID 14734786].
- Found in complexes with one another: DRD1, IL11 [PMID 14734786].
- Found in complexes with one another: DRD1, IL12A [PMID 14734786].
- Found in complexes with one another: DRD1, IL12B [PMID 14734786].
- Found in complexes with one another: DRD1, IL13 [PMID 14734786].
- Found in complexes with one another: DRD1, IL15 [PMID 14734786].
- Found in complexes with one another: DRD1, IL16 [PMID 14734786].
- Found in complexes with one another: DRD1, IL17A [PMID 14734786].
- Found in complexes with one another: DRD1, IL18 [PMID 14734786].
- Found in complexes with one another: DRD1, IL1A [PMID 14734786].
- Found in complexes with one another: DRD1, IL1B [PMID 14734786].
- Found in complexes with one another: DRD1, IL3 [PMID 14734786].
- Found in complexes with one another: DRD1, IL4 [PMID 14734786].
- Found in complexes with one another: DRD1, IL5 [PMID 14734786].
- Found in complexes with one another: DRD1, IL6 [PMID 14734786].
- Found in complexes with one another: DRD1, IL7 [PMID 14734786].
- Found in complexes with one another: DRD1, IL9 [PMID 14734786].
- Found in complexes with one another: DRD1, INHA [PMID 14734786].
- Found in complexes with one another: DRD1, INHBA [PMID 14734786].
- Found in complexes with one another: DRD1, INHBB [PMID 14734786].
- Found in complexes with one another: DRD1, INHBC [PMID 14734786].
- Found in complexes with one another: DRD1, INHBE [PMID 14734786].
- Found in complexes with one another: DRD1, INS [PMID 14734786].
- Found in complexes with one another: DRD1, JAG1 [PMID 14734786].
- Found in complexes with one another: DRD1, JAG2 [PMID 14734786].
- Found in complexes with one another: DRD1, KITLG [PMID 14734786].
- Found in complexes with one another: DRD1, KNG1 [PMID 14734786].
- Found in complexes with one another: DRD1, LEP [PMID 14734786].
- Found in complexes with one another: DRD1, LHB [PMID 14734786].
- Found in complexes with one another: DRD1, LIF [PMID 14734786].
- Found in complexes with one another: DRD1, LTA [PMID 14734786].
- Found in complexes with one another: DRD1, MLN [PMID 14734786].
- Found in complexes with one another: DRD1, MSTN [PMID 14734786].
- Found in complexes with one another: DRD1, NDP [PMID 14734786].
- Found in complexes with one another: DRD1, NGF [PMID 14734786].
- Found in complexes with one another: DRD1, NODAL [PMID 14734786].
- Found in complexes with one another: DRD1, NPPA [PMID 14734786].
- Found in complexes with one another: DRD1, NPY [PMID 14734786].
- Found in complexes with one another: DRD1, NRG1 [PMID 14734786].
- Found in complexes with one another: DRD1, NRG2 [PMID 14734786].
- Found in complexes with one another: DRD1, NRG3 [PMID 14734786].
- Found in complexes with one another: DRD1, NRG4 [PMID 14734786].
- Found in complexes with one another: DRD1, NTF3 [PMID 14734786].
- Found in complexes with one another: DRD1, NTF4 [PMID 14734786].
- Found in complexes with one another: DRD1, OXT [PMID 14734786].
- Found in complexes with one another: DRD1, PDGFA [PMID 14734786].
- Found in complexes with one another: DRD1, PDGFB [PMID 14734786].
- Found in complexes with one another: DRD1, POMC [PMID 14734786].
- Found in complexes with one another: DRD1, PPY [PMID 14734786].
- Found in complexes with one another: DRD1, PRL [PMID 14734786].
- Found in complexes with one another: DRD1, PRLH [PMID 14734786].
- Found in complexes with one another: DRD1, PYY [PMID 14734786].
- Found in complexes with one another: DRD1, SCT [PMID 14734786].
- Found in complexes with one another: DRD1, SHH [PMID 14734786].
- Found in complexes with one another: DRD1, SST [PMID 14734786].
- Found in complexes with one another: DRD1, TAC1 [PMID 14734786].
- Found in complexes with one another: DRD1, TAC3 [PMID 14734786].
- Found in complexes with one another: DRD1, TGFA [PMID 14734786].
- Found in complexes with one another: DRD1, TGFB1 [PMID 14734786].
- Found in complexes with one another: DRD1, TGFB2 [PMID 14734786].
- Found in complexes with one another: DRD1, TGFB3 [PMID 14734786].
- Found in complexes with one another: DRD1, THPO [PMID 14734786].
- Found in complexes with one another: DRD1, TNF [PMID 14734786].
- Found in complexes with one another: DRD1, TNFSF10 [PMID 14734786].
- Found in complexes with one another: DRD1, TRH [PMID 14734786].
- Found in complexes with one another: DRD1, TSHB [PMID 14734786].
- Found in complexes with one another: DRD1, TXLNA [PMID 14734786].
- Found in complexes with one another: DRD1, VEGFA [PMID 14734786].
- Found in complexes with one another: DRD1, VEGFB [PMID 14734786].
- Found in complexes with one another: DRD1, VEGFC [PMID 14734786].
- Found in complexes with one another: DRD1, VEGFD [PMID 14734786].
- Found in complexes with one another: DRD1, VIP [PMID 14734786].
- Found in complexes with one another: DRD1, WNT1 [PMID 14734786].
- Found in complexes with one another: DRD1, WNT10A [PMID 14734786].
- Found in complexes with one another: DRD1, WNT10B [PMID 14734786].
- Found in complexes with one another: DRD1, WNT11 [PMID 14734786].
- Found in complexes with one another: DRD1, WNT16 [PMID 14734786].
- Found in complexes with one another: DRD1, WNT2 [PMID 14734786].
- Found in complexes with one another: DRD1, WNT2B [PMID 14734786].
- Found in complexes with one another: DRD1, WNT3 [PMID 14734786].
- Found in complexes with one another: DRD1, WNT3A [PMID 14734786].
- Found in complexes with one another: DRD1, WNT4 [PMID 14734786].
- Found in complexes with one another: DRD1, WNT5A [PMID 14734786].
- Found in complexes with one another: DRD1, WNT5B [PMID 14734786].
- Found in complexes with one another: DRD1, WNT6 [PMID 14734786].
- Found in complexes with one another: DRD1, WNT7A [PMID 14734786].
- Found in complexes with one another: DRD1, WNT7B [PMID 14734786].
- Found in complexes with one another: DRD1, WNT8A [PMID 14734786].
- Found in complexes with one another: DRD1, WNT8B [PMID 14734786].
- Found in complexes with one another: DRD1, WNT9A [PMID 14734786].
- Found in complexes with one another: DRD1, WNT9B [PMID 14734786].
- Found in complexes with one another: DRD2, GNAS, GNB3, GNGT2 [PMID 14734786].
- Found in complexes with one another: DRD2, GNB5 [PMID 14734786].
- Found in complexes with one another: AGT, DRD2 [PMID 14734786].
- Found in complexes with one another: AREG, DRD2 [PMID 14734786].
- Found in complexes with one another: AVP, DRD2 [PMID 14734786].
- Found in complexes with one another: BDNF, DRD2 [PMID 14734786].
- Found in complexes with one another: BMP10, DRD2 [PMID 14734786].
- Found in complexes with one another: BMP15, DRD2 [PMID 14734786].
- Found in complexes with one another: BMP2, DRD2 [PMID 14734786].
- Found in complexes with one another: BMP3, DRD2 [PMID 14734786].
- Found in complexes with one another: BMP4, DRD2 [PMID 14734786].
- Found in complexes with one another: BMP5, DRD2 [PMID 14734786].
- Found in complexes with one another: BMP6, DRD2 [PMID 14734786].
- Found in complexes with one another: BMP7, DRD2 [PMID 14734786].
- Found in complexes with one another: BMP8B, DRD2 [PMID 14734786].
- Found in complexes with one another: BTC, DRD2 [PMID 14734786].
- Found in complexes with one another: CALCA, DRD2 [PMID 14734786].
- Found in complexes with one another: CALCB, DRD2 [PMID 14734786].
- Found in complexes with one another: CCK, DRD2 [PMID 14734786].
- Found in complexes with one another: CD40LG, DRD2 [PMID 14734786].
- Found in complexes with one another: CD80, DRD2 [PMID 14734786].
- Found in complexes with one another: CD86, DRD2 [PMID 14734786].
- Found in complexes with one another: CGA, DRD2 [PMID 14734786].
- Found in complexes with one another: CRH, DRD2 [PMID 14734786].
- Found in complexes with one another: CSF2, DRD2 [PMID 14734786].
- Found in complexes with one another: CSF3, DRD2 [PMID 14734786].
- Found in complexes with one another: CXCL8, DRD2 [PMID 14734786].
- Found in complexes with one another: DBI, DRD2 [PMID 14734786].
- Found in complexes with one another: DHH, DRD2 [PMID 14734786].
- Found in complexes with one another: DLL1, DRD2 [PMID 14734786].
- Found in complexes with one another: DLL3, DRD2 [PMID 14734786].
- Found in complexes with one another: DLL4, DRD2 [PMID 14734786].
- Found in complexes with one another: DRD2, EDN1 [PMID 14734786].
- Found in complexes with one another: DRD2, EDN2 [PMID 14734786].
- Found in complexes with one another: DRD2, EDN3 [PMID 14734786].
- Found in complexes with one another: DRD2, EGF [PMID 14734786].
- Found in complexes with one another: DRD2, EPO [PMID 14734786].
- Found in complexes with one another: DRD2, EREG [PMID 14734786].
- Found in complexes with one another: DRD2, FASLG [PMID 14734786].
- Found in complexes with one another: DRD2, FGF1 [PMID 14734786].
- Found in complexes with one another: DRD2, FGF10 [PMID 14734786].
- Found in complexes with one another: DRD2, FGF11 [PMID 14734786].
- Found in complexes with one another: DRD2, FGF13 [PMID 14734786].
- Found in complexes with one another: DRD2, FGF14 [PMID 14734786].
- Found in complexes with one another: DRD2, FGF16 [PMID 14734786].
- Found in complexes with one another: DRD2, FGF17 [PMID 14734786].
- Found in complexes with one another: DRD2, FGF18 [PMID 14734786].
- Found in complexes with one another: DRD2, FGF19 [PMID 14734786].
- Found in complexes with one another: DRD2, FGF2 [PMID 14734786].
- Found in complexes with one another: DRD2, FGF20 [PMID 14734786].
- Found in complexes with one another: DRD2, FGF21 [PMID 14734786].
- Found in complexes with one another: DRD2, FGF22 [PMID 14734786].
- Found in complexes with one another: DRD2, FGF23 [PMID 14734786].
- Found in complexes with one another: DRD2, FGF3 [PMID 14734786].
- Found in complexes with one another: DRD2, FGF4 [PMID 14734786].
- Found in complexes with one another: DRD2, FGF5 [PMID 14734786].
- Found in complexes with one another: DRD2, FGF6 [PMID 14734786].
- Found in complexes with one another: DRD2, FGF7 [PMID 14734786].
- Found in complexes with one another: DRD2, FGF8 [PMID 14734786].
- Found in complexes with one another: DRD2, FGF9 [PMID 14734786].
- Found in complexes with one another: DRD2, FSHB [PMID 14734786].
- Found in complexes with one another: DRD2, GAL [PMID 14734786].
- Found in complexes with one another: DRD2, GAST [PMID 14734786].
- Found in complexes with one another: DRD2, GCG [PMID 14734786].
- Found in complexes with one another: DRD2, GDF10 [PMID 14734786].
- Found in complexes with one another: DRD2, GDF11 [PMID 14734786].
- Found in complexes with one another: DRD2, GDF2 [PMID 14734786].
- Found in complexes with one another: DRD2, GDF3 [PMID 14734786].
- Found in complexes with one another: DRD2, GDF5 [PMID 14734786].
- Found in complexes with one another: DRD2, GDF6 [PMID 14734786].
- Found in complexes with one another: DRD2, GDF7 [PMID 14734786].
- Found in complexes with one another: DRD2, GDF9 [PMID 14734786].
- Found in complexes with one another: DRD2, GDNF [PMID 14734786].
- Found in complexes with one another: DRD2, GH1 [PMID 14734786].
- Found in complexes with one another: DRD2, GHRH [PMID 14734786].
- Found in complexes with one another: DRD2, GIP [PMID 14734786].
- Found in complexes with one another: DRD2, GNRH1 [PMID 14734786].
- Found in complexes with one another: DRD2, GRP [PMID 14734786].
- Found in complexes with one another: DRD2, HBEGF [PMID 14734786].
- Found in complexes with one another: DRD2, HGF [PMID 14734786].
- Found in complexes with one another: DRD2, IFNA1 [PMID 14734786].
- Found in complexes with one another: DRD2, IFNA10 [PMID 14734786].
- Found in complexes with one another: DRD2, IFNA13 [PMID 14734786].
- Found in complexes with one another: DRD2, IFNA14 [PMID 14734786].
- Found in complexes with one another: DRD2, IFNA16 [PMID 14734786].
- Found in complexes with one another: DRD2, IFNA17 [PMID 14734786].
- Found in complexes with one another: DRD2, IFNA2 [PMID 14734786].
- Found in complexes with one another: DRD2, IFNA21 [PMID 14734786].
- Found in complexes with one another: DRD2, IFNA4 [PMID 14734786].
- Found in complexes with one another: DRD2, IFNA5 [PMID 14734786].
- Found in complexes with one another: DRD2, IFNA6 [PMID 14734786].
- Found in complexes with one another: DRD2, IFNA7 [PMID 14734786].
- Found in complexes with one another: DRD2, IFNA8 [PMID 14734786].
- Found in complexes with one another: DRD2, IFNB1 [PMID 14734786].
- Found in complexes with one another: DRD2, IFNG [PMID 14734786].
- Found in complexes with one another: DRD2, IFNW1 [PMID 14734786].
- Found in complexes with one another: DRD2, IGF1 [PMID 14734786].
- Found in complexes with one another: DRD2, IGF2 [PMID 14734786].
- Found in complexes with one another: DRD2, IHH [PMID 14734786].
- Found in complexes with one another: DRD2, IL10 [PMID 14734786].
- Found in complexes with one another: DRD2, IL11 [PMID 14734786].
- Found in complexes with one another: DRD2, IL12A [PMID 14734786].
- Found in complexes with one another: DRD2, IL12B [PMID 14734786].
- Found in complexes with one another: DRD2, IL13 [PMID 14734786].
- Found in complexes with one another: DRD2, IL15 [PMID 14734786].
- Found in complexes with one another: DRD2, IL16 [PMID 14734786].
- Found in complexes with one another: DRD2, IL17A [PMID 14734786].
- Found in complexes with one another: DRD2, IL18 [PMID 14734786].
- Found in complexes with one another: DRD2, IL1A [PMID 14734786].
- Found in complexes with one another: DRD2, IL1B [PMID 14734786].
- Found in complexes with one another: DRD2, IL3 [PMID 14734786].
- Found in complexes with one another: DRD2, IL4 [PMID 14734786].
- Found in complexes with one another: DRD2, IL5 [PMID 14734786].
- Found in complexes with one another: DRD2, IL6 [PMID 14734786].
- Found in complexes with one another: DRD2, IL7 [PMID 14734786].
- Found in complexes with one another: DRD2, IL9 [PMID 14734786].
- Found in complexes with one another: DRD2, INHA [PMID 14734786].
- Found in complexes with one another: DRD2, INHBA [PMID 14734786].
- Found in complexes with one another: DRD2, INHBB [PMID 14734786].
- Found in complexes with one another: DRD2, INHBC [PMID 14734786].
- Found in complexes with one another: DRD2, INHBE [PMID 14734786].
- Found in complexes with one another: DRD2, INS [PMID 14734786].
- Found in complexes with one another: DRD2, JAG1 [PMID 14734786].
- Found in complexes with one another: DRD2, JAG2 [PMID 14734786].
- Found in complexes with one another: DRD2, KITLG [PMID 14734786].
- Found in complexes with one another: DRD2, KNG1 [PMID 14734786].
- Found in complexes with one another: DRD2, LEP [PMID 14734786].
- Found in complexes with one another: DRD2, LHB [PMID 14734786].
- Found in complexes with one another: DRD2, LIF [PMID 14734786].
- Found in complexes with one another: DRD2, LTA [PMID 14734786].
- Found in complexes with one another: DRD2, MLN [PMID 14734786].
- Found in complexes with one another: DRD2, MSTN [PMID 14734786].
- Found in complexes with one another: DRD2, NDP [PMID 14734786].
- Found in complexes with one another: DRD2, NGF [PMID 14734786].
- Found in complexes with one another: DRD2, NODAL [PMID 14734786].
- Found in complexes with one another: DRD2, NPPA [PMID 14734786].
- Found in complexes with one another: DRD2, NPY [PMID 14734786].
- Found in complexes with one another: DRD2, NRG1 [PMID 14734786].
- Found in complexes with one another: DRD2, NRG2 [PMID 14734786].
- Found in complexes with one another: DRD2, NRG3 [PMID 14734786].
- Found in complexes with one another: DRD2, NRG4 [PMID 14734786].
- Found in complexes with one another: DRD2, NTF3 [PMID 14734786].
- Found in complexes with one another: DRD2, NTF4 [PMID 14734786].
- Found in complexes with one another: DRD2, OXT [PMID 14734786].
- Found in complexes with one another: DRD2, PDGFA [PMID 14734786].
- Found in complexes with one another: DRD2, PDGFB [PMID 14734786].
- Found in complexes with one another: DRD2, POMC [PMID 14734786].
- Found in complexes with one another: DRD2, PPY [PMID 14734786].
- Found in complexes with one another: DRD2, PRL [PMID 14734786].
- Found in complexes with one another: DRD2, PRLH [PMID 14734786].
- Found in complexes with one another: DRD2, PYY [PMID 14734786].
- Found in complexes with one another: DRD2, SCT [PMID 14734786].
- Found in complexes with one another: DRD2, SHH [PMID 14734786].
- Found in complexes with one another: DRD2, SST [PMID 14734786].
- Found in complexes with one another: DRD2, TAC1 [PMID 14734786].
- Found in complexes with one another: DRD2, TAC3 [PMID 14734786].
- Found in complexes with one another: DRD2, TGFA [PMID 14734786].
- Found in complexes with one another: DRD2, TGFB1 [PMID 14734786].
- Found in complexes with one another: DRD2, TGFB2 [PMID 14734786].
- Found in complexes with one another: DRD2, TGFB3 [PMID 14734786].
- Found in complexes with one another: DRD2, THPO [PMID 14734786].
- Found in complexes with one another: DRD2, TNF [PMID 14734786].
- Found in complexes with one another: DRD2, TNFSF10 [PMID 14734786].
- Found in complexes with one another: DRD2, TRH [PMID 14734786].
- Found in complexes with one another: DRD2, TSHB [PMID 14734786].
- Found in complexes with one another: DRD2, TXLNA [PMID 14734786].
- Found in complexes with one another: DRD2, VEGFA [PMID 14734786].
- Found in complexes with one another: DRD2, VEGFB [PMID 14734786].
- Found in complexes with one another: DRD2, VEGFC [PMID 14734786].
- Found in complexes with one another: DRD2, VEGFD [PMID 14734786].
- Found in complexes with one another: DRD2, VIP [PMID 14734786].
- Found in complexes with one another: DRD2, WNT1 [PMID 14734786].
- Found in complexes with one another: DRD2, WNT10A [PMID 14734786].
- Found in complexes with one another: DRD2, WNT10B [PMID 14734786].
- Found in complexes with one another: DRD2, WNT11 [PMID 14734786].
- Found in complexes with one another: DRD2, WNT16 [PMID 14734786].
- Found in complexes with one another: DRD2, WNT2 [PMID 14734786].
- Found in complexes with one another: DRD2, WNT2B [PMID 14734786].
- Found in complexes with one another: DRD2, WNT3 [PMID 14734786].
- Found in complexes with one another: DRD2, WNT3A [PMID 14734786].
- Found in complexes with one another: DRD2, WNT4 [PMID 14734786].
- Found in complexes with one another: DRD2, WNT5A [PMID 14734786].
- Found in complexes with one another: DRD2, WNT5B [PMID 14734786].
- Found in complexes with one another: DRD2, WNT6 [PMID 14734786].
- Found in complexes with one another: DRD2, WNT7A [PMID 14734786].
- Found in complexes with one another: DRD2, WNT7B [PMID 14734786].
- Found in complexes with one another: DRD2, WNT8A [PMID 14734786].
- Found in complexes with one another: DRD2, WNT8B [PMID 14734786].
- Found in complexes with one another: DRD2, WNT9A [PMID 14734786].
- Found in complexes with one another: DRD2, WNT9B [PMID 14734786].
- Found in complexes with one another: DRD3, GNAS, GNB3, GNGT2 [PMID 14734786].
- Found in complexes with one another: DRD3, GNB5 [PMID 14734786].
- Found in complexes with one another: AGT, DRD3 [PMID 14734786].
- Found in complexes with one another: AREG, DRD3 [PMID 14734786].
- Found in complexes with one another: AVP, DRD3 [PMID 14734786].
- Found in complexes with one another: BDNF, DRD3 [PMID 14734786].
- Found in complexes with one another: BMP10, DRD3 [PMID 14734786].
- Found in complexes with one another: BMP15, DRD3 [PMID 14734786].
- Found in complexes with one another: BMP2, DRD3 [PMID 14734786].
- Found in complexes with one another: BMP3, DRD3 [PMID 14734786].
- Found in complexes with one another: BMP4, DRD3 [PMID 14734786].
- Found in complexes with one another: BMP5, DRD3 [PMID 14734786].
- Found in complexes with one another: BMP6, DRD3 [PMID 14734786].
- Found in complexes with one another: BMP7, DRD3 [PMID 14734786].
- Found in complexes with one another: BMP8B, DRD3 [PMID 14734786].
- Found in complexes with one another: BTC, DRD3 [PMID 14734786].
- Found in complexes with one another: CALCA, DRD3 [PMID 14734786].
- Found in complexes with one another: CALCB, DRD3 [PMID 14734786].
- Found in complexes with one another: CCK, DRD3 [PMID 14734786].
- Found in complexes with one another: CD40LG, DRD3 [PMID 14734786].
- Found in complexes with one another: CD80, DRD3 [PMID 14734786].
- Found in complexes with one another: CD86, DRD3 [PMID 14734786].
- Found in complexes with one another: CGA, DRD3 [PMID 14734786].
- Found in complexes with one another: CRH, DRD3 [PMID 14734786].
- Found in complexes with one another: CSF2, DRD3 [PMID 14734786].
- Found in complexes with one another: CSF3, DRD3 [PMID 14734786].
- Found in complexes with one another: CXCL8, DRD3 [PMID 14734786].
- Found in complexes with one another: DBI, DRD3 [PMID 14734786].
- Found in complexes with one another: DHH, DRD3 [PMID 14734786].
- Found in complexes with one another: DLL1, DRD3 [PMID 14734786].
- Found in complexes with one another: DLL3, DRD3 [PMID 14734786].
- Found in complexes with one another: DLL4, DRD3 [PMID 14734786].
- Found in complexes with one another: DRD3, EDN1 [PMID 14734786].
- Found in complexes with one another: DRD3, EDN2 [PMID 14734786].
- Found in complexes with one another: DRD3, EDN3 [PMID 14734786].
- Found in complexes with one another: DRD3, EGF [PMID 14734786].
- Found in complexes with one another: DRD3, EPO [PMID 14734786].
- Found in complexes with one another: DRD3, EREG [PMID 14734786].
- Found in complexes with one another: DRD3, FASLG [PMID 14734786].
- Found in complexes with one another: DRD3, FGF1 [PMID 14734786].
- Found in complexes with one another: DRD3, FGF10 [PMID 14734786].
- Found in complexes with one another: DRD3, FGF11 [PMID 14734786].
- Found in complexes with one another: DRD3, FGF13 [PMID 14734786].
- Found in complexes with one another: DRD3, FGF14 [PMID 14734786].
- Found in complexes with one another: DRD3, FGF16 [PMID 14734786].
- Found in complexes with one another: DRD3, FGF17 [PMID 14734786].
- Found in complexes with one another: DRD3, FGF18 [PMID 14734786].
- Found in complexes with one another: DRD3, FGF19 [PMID 14734786].
- Found in complexes with one another: DRD3, FGF2 [PMID 14734786].
- Found in complexes with one another: DRD3, FGF20 [PMID 14734786].
- Found in complexes with one another: DRD3, FGF21 [PMID 14734786].
- Found in complexes with one another: DRD3, FGF22 [PMID 14734786].
- Found in complexes with one another: DRD3, FGF23 [PMID 14734786].
- Found in complexes with one another: DRD3, FGF3 [PMID 14734786].
- Found in complexes with one another: DRD3, FGF4 [PMID 14734786].
- Found in complexes with one another: DRD3, FGF5 [PMID 14734786].
- Found in complexes with one another: DRD3, FGF6 [PMID 14734786].
- Found in complexes with one another: DRD3, FGF7 [PMID 14734786].
- Found in complexes with one another: DRD3, FGF8 [PMID 14734786].
- Found in complexes with one another: DRD3, FGF9 [PMID 14734786].
- Found in complexes with one another: DRD3, FSHB [PMID 14734786].
- Found in complexes with one another: DRD3, GAL [PMID 14734786].
- Found in complexes with one another: DRD3, GAST [PMID 14734786].
- Found in complexes with one another: DRD3, GCG [PMID 14734786].
- Found in complexes with one another: DRD3, GDF10 [PMID 14734786].
- Found in complexes with one another: DRD3, GDF11 [PMID 14734786].
- Found in complexes with one another: DRD3, GDF2 [PMID 14734786].
- Found in complexes with one another: DRD3, GDF3 [PMID 14734786].
- Found in complexes with one another: DRD3, GDF5 [PMID 14734786].
- Found in complexes with one another: DRD3, GDF6 [PMID 14734786].
- Found in complexes with one another: DRD3, GDF7 [PMID 14734786].